RHEA:49944: (1R,10aS)-1,4,10,10a-tetrahydrophenazine-1-carboxylate = (1R)-1,4,5,10-tetrahydrophenazine-1-carboxylate

Left side:
- (1R,10aS)-1,4,10,10a-tetrahydrophenazine-1-carboxylate: CHEBI:131981; formula C13H11N2O2, charge -1; SMILES O=C([O-])[C@@H]1C=CCC2=Nc3ccccc3N[C@H]21
Right side:
- (1R)-1,4,5,10-tetrahydrophenazine-1-carboxylate: CHEBI:132005; formula C13H11N2O2, charge -1; SMILES O=C([O-])[C@@H]1C=CCC2=C1Nc1ccccc1N2
Reaction SMILES (left to right): [H][C@@]12NC3=C(C=CC=C3)/N=C\1CC=C[C@H]2C(=O)[O-]>>O=C([O-])[C@@H]1C=CCC2=C1NC1=C(C=CC=C1)N2
Status: approved, chemically balanced.
Cross-references: KEGG R11571; MetaCyc RXN-17692
Comment: This reaction can occur spontaneously, no enzyme is required.

Literature: PMID:23897464
